Sodium stibogluconate
KEGG compound C07638
Also called: Antimony sodium gluconate

[Properties]
* Formula: C12H20O17Sb2. 9H2O. 3Na
* Exact mass: 908.9421
* Mol weight: 910.90

[Comment]
* Same as: D00582

[Cross-references]
* PubChem: 9840
